Curated chemical-gene interactions, Comparative Toxicogenomics Database
Organism: Mus musculus

Interactions in context:
- [LIPC gene mutant form co-treated with LIPG gene mutant form] results in increased abundance of the compound (PMID 24777581)
- LIPG gene mutant form results in increased abundance of the compound (PMID 24777581)

Compound: choline plasmalogens (MeSH C032459)
